Reaction: a retinal-binding protein + 11-cis-retinol = an 11-cis-retinol-[retinal-binding protein]
Not balanced or not checked.

The same reaction in each source database:
- MetaCyc: a retinal-binding protein + 11-cis-retinol => an 11-cis-retinol-[retinal-binding protein]
- ModelSEED: 11-cis-Retinol + Retinaldehyde-binding-proteins = 11C-Retinol-RALBPs

Names: RXN-12555.c

Source identifiers: MetaCyc RXN-12555, ModelSEED rxn22998
MetaNetX MNXR117630
